Dexamethasone (part 28 of 41)
Homo sapiens, Comparative Toxicogenomics Database, MeSH D003907

- [INS protein co-treated with Dexamethasone co-treated with 1-Methyl-3-isobutylxanthine co-treated with Indomethacin co-treated with bisphenol F] results in increased expression of RRAS mRNA (PMID 28628672)
- [INS protein co-treated with Dexamethasone co-treated with 1-Methyl-3-isobutylxanthine co-treated with Indomethacin co-treated with bisphenol F] results in increased expression of RRS1 mRNA (PMID 28628672)
- [INS protein co-treated with Dexamethasone co-treated with 1-Methyl-3-isobutylxanthine co-treated with Indomethacin co-treated with bisphenol F] results in increased expression of RSPH1 mRNA (PMID 28628672)
- [INS protein co-treated with Dexamethasone co-treated with 1-Methyl-3-isobutylxanthine co-treated with Indomethacin co-treated with bisphenol F] results in increased expression of RSRC2 mRNA (PMID 28628672)
- [INS protein co-treated with Dexamethasone co-treated with 1-Methyl-3-isobutylxanthine co-treated with Indomethacin co-treated with bisphenol F] results in increased expression of RTL8A mRNA (PMID 28628672)
- [INS protein co-treated with Dexamethasone co-treated with 1-Methyl-3-isobutylxanthine co-treated with Indomethacin co-treated with bisphenol F] results in increased expression of RTN2 mRNA (PMID 28628672)
- [INS protein co-treated with Dexamethasone co-treated with 1-Methyl-3-isobutylxanthine co-treated with Indomethacin co-treated with bisphenol F] results in increased expression of RUNDC3A mRNA (PMID 28628672)
- [INS protein co-treated with Dexamethasone co-treated with 1-Methyl-3-isobutylxanthine co-treated with Indomethacin co-treated with bisphenol F] results in increased expression of RWDD4 mRNA (PMID 28628672)
- [INS protein co-treated with Dexamethasone co-treated with 1-Methyl-3-isobutylxanthine co-treated with Indomethacin co-treated with bisphenol F] results in increased expression of RXYLT1 mRNA (PMID 28628672)
- [INS protein co-treated with Dexamethasone co-treated with 1-Methyl-3-isobutylxanthine co-treated with Indomethacin co-treated with bisphenol F] results in increased expression of SAC3D1 mRNA (PMID 28628672)
- [INS protein co-treated with Dexamethasone co-treated with 1-Methyl-3-isobutylxanthine co-treated with Indomethacin co-treated with bisphenol F] results in increased expression of SAMD14 mRNA (PMID 28628672)
- [INS protein co-treated with Dexamethasone co-treated with 1-Methyl-3-isobutylxanthine co-treated with Indomethacin co-treated with bisphenol F] results in increased expression of SAMHD1 mRNA (PMID 28628672)
- [INS protein co-treated with Dexamethasone co-treated with 1-Methyl-3-isobutylxanthine co-treated with Indomethacin co-treated with bisphenol F] results in increased expression of SAP30L mRNA (PMID 28628672)
- [INS protein co-treated with Dexamethasone co-treated with 1-Methyl-3-isobutylxanthine co-treated with Indomethacin co-treated with bisphenol F] results in increased expression of SAR1B mRNA (PMID 28628672)
- [INS protein co-treated with Dexamethasone co-treated with 1-Methyl-3-isobutylxanthine co-treated with Indomethacin co-treated with bisphenol F] results in increased expression of SCAF1 mRNA (PMID 28628672)
- [INS protein co-treated with Dexamethasone co-treated with 1-Methyl-3-isobutylxanthine co-treated with Indomethacin co-treated with bisphenol F] results in increased expression of SCAMP4 mRNA (PMID 28628672)
- [INS protein co-treated with Dexamethasone co-treated with 1-Methyl-3-isobutylxanthine co-treated with Indomethacin co-treated with bisphenol F] results in increased expression of SCARNA17 mRNA (PMID 28628672)
- [INS protein co-treated with Dexamethasone co-treated with 1-Methyl-3-isobutylxanthine co-treated with Indomethacin co-treated with bisphenol F] results in increased expression of SDAD1 mRNA (PMID 28628672)
- [INS protein co-treated with Dexamethasone co-treated with 1-Methyl-3-isobutylxanthine co-treated with Indomethacin co-treated with bisphenol F] results in increased expression of SDHAF1 mRNA (PMID 28628672)
- [INS protein co-treated with Dexamethasone co-treated with 1-Methyl-3-isobutylxanthine co-treated with Indomethacin co-treated with bisphenol F] results in increased expression of SDHAF3 mRNA (PMID 28628672)
- [INS protein co-treated with Dexamethasone co-treated with 1-Methyl-3-isobutylxanthine co-treated with Indomethacin co-treated with bisphenol F] results in increased expression of SEC11C mRNA (PMID 28628672)
- [INS protein co-treated with Dexamethasone co-treated with 1-Methyl-3-isobutylxanthine co-treated with Indomethacin co-treated with bisphenol F] results in increased expression of SEC22B mRNA (PMID 28628672)
- [INS protein co-treated with Dexamethasone co-treated with 1-Methyl-3-isobutylxanthine co-treated with Indomethacin co-treated with bisphenol F] results in increased expression of SECISBP2L mRNA (PMID 28628672)
- [INS protein co-treated with Dexamethasone co-treated with 1-Methyl-3-isobutylxanthine co-treated with Indomethacin co-treated with bisphenol F] results in increased expression of SELENOP mRNA (PMID 28628672)
- [INS protein co-treated with Dexamethasone co-treated with 1-Methyl-3-isobutylxanthine co-treated with Indomethacin co-treated with bisphenol F] results in increased expression of SERINC1 mRNA (PMID 28628672)
- [INS protein co-treated with Dexamethasone co-treated with 1-Methyl-3-isobutylxanthine co-treated with Indomethacin co-treated with bisphenol F] results in increased expression of SERINC3 mRNA (PMID 28628672)
- [INS protein co-treated with Dexamethasone co-treated with 1-Methyl-3-isobutylxanthine co-treated with Indomethacin co-treated with bisphenol F] results in increased expression of SERPINA6 mRNA (PMID 28628672)
- [INS protein co-treated with Dexamethasone co-treated with 1-Methyl-3-isobutylxanthine co-treated with Indomethacin co-treated with bisphenol F] results in increased expression of SERPING1 mRNA (PMID 28628672)
- [INS protein co-treated with Dexamethasone co-treated with 1-Methyl-3-isobutylxanthine co-treated with Indomethacin co-treated with bisphenol F] results in increased expression of SERTAD3 mRNA (PMID 28628672)
- [INS protein co-treated with Dexamethasone co-treated with 1-Methyl-3-isobutylxanthine co-treated with Indomethacin co-treated with bisphenol F] results in increased expression of SFRP2 mRNA (PMID 28628672)
- [INS protein co-treated with Dexamethasone co-treated with 1-Methyl-3-isobutylxanthine co-treated with Indomethacin co-treated with bisphenol F] results in increased expression of SH3BGRL mRNA (PMID 28628672)
- [INS protein co-treated with Dexamethasone co-treated with 1-Methyl-3-isobutylxanthine co-treated with Indomethacin co-treated with bisphenol F] results in increased expression of SHC3 mRNA (PMID 28628672)
- [INS protein co-treated with Dexamethasone co-treated with 1-Methyl-3-isobutylxanthine co-treated with Indomethacin co-treated with bisphenol F] results in increased expression of SHLD2 mRNA (PMID 28628672)
- [INS protein co-treated with Dexamethasone co-treated with 1-Methyl-3-isobutylxanthine co-treated with Indomethacin co-treated with bisphenol F] results in increased expression of SIDT2 mRNA (PMID 28628672)
- [INS protein co-treated with Dexamethasone co-treated with 1-Methyl-3-isobutylxanthine co-treated with Indomethacin co-treated with bisphenol F] results in increased expression of SIN3A mRNA (PMID 28628672)
- [INS protein co-treated with Dexamethasone co-treated with 1-Methyl-3-isobutylxanthine co-treated with Indomethacin co-treated with bisphenol F] results in increased expression of SIX1 mRNA (PMID 28628672)
- [INS protein co-treated with Dexamethasone co-treated with 1-Methyl-3-isobutylxanthine co-treated with Indomethacin co-treated with bisphenol F] results in increased expression of SKA2 mRNA (PMID 28628672)
- [INS protein co-treated with Dexamethasone co-treated with 1-Methyl-3-isobutylxanthine co-treated with Indomethacin co-treated with bisphenol F] results in increased expression of SKI mRNA (PMID 28628672)
- [INS protein co-treated with Dexamethasone co-treated with 1-Methyl-3-isobutylxanthine co-treated with Indomethacin co-treated with bisphenol F] results in increased expression of SKP1 mRNA (PMID 28628672)
- [INS protein co-treated with Dexamethasone co-treated with 1-Methyl-3-isobutylxanthine co-treated with Indomethacin co-treated with bisphenol F] results in increased expression of SLC16A13 mRNA (PMID 28628672)
- [INS protein co-treated with Dexamethasone co-treated with 1-Methyl-3-isobutylxanthine co-treated with Indomethacin co-treated with bisphenol F] results in increased expression of SLC23A2 mRNA (PMID 28628672)
- [INS protein co-treated with Dexamethasone co-treated with 1-Methyl-3-isobutylxanthine co-treated with Indomethacin co-treated with bisphenol F] results in increased expression of SLC25A22 mRNA (PMID 28628672)
- [INS protein co-treated with Dexamethasone co-treated with 1-Methyl-3-isobutylxanthine co-treated with Indomethacin co-treated with bisphenol F] results in increased expression of SLC25A36 mRNA (PMID 28628672)
- [INS protein co-treated with Dexamethasone co-treated with 1-Methyl-3-isobutylxanthine co-treated with Indomethacin co-treated with bisphenol F] results in increased expression of SLC29A3 mRNA (PMID 28628672)
- [INS protein co-treated with Dexamethasone co-treated with 1-Methyl-3-isobutylxanthine co-treated with Indomethacin co-treated with bisphenol F] results in increased expression of SLC2A4RG mRNA (PMID 28628672)
- [INS protein co-treated with Dexamethasone co-treated with 1-Methyl-3-isobutylxanthine co-treated with Indomethacin co-treated with bisphenol F] results in increased expression of SLC35A2 mRNA (PMID 28628672)
- [INS protein co-treated with Dexamethasone co-treated with 1-Methyl-3-isobutylxanthine co-treated with Indomethacin co-treated with bisphenol F] results in increased expression of SLC35C1 mRNA (PMID 28628672)
- [INS protein co-treated with Dexamethasone co-treated with 1-Methyl-3-isobutylxanthine co-treated with Indomethacin co-treated with bisphenol F] results in increased expression of SLC38A2 mRNA (PMID 28628672)
- [INS protein co-treated with Dexamethasone co-treated with 1-Methyl-3-isobutylxanthine co-treated with Indomethacin co-treated with bisphenol F] results in increased expression of SLC39A11 mRNA (PMID 28628672)
- [INS protein co-treated with Dexamethasone co-treated with 1-Methyl-3-isobutylxanthine co-treated with Indomethacin co-treated with bisphenol F] results in increased expression of SLC41A3 mRNA (PMID 28628672)
- [INS protein co-treated with Dexamethasone co-treated with 1-Methyl-3-isobutylxanthine co-treated with Indomethacin co-treated with bisphenol F] results in increased expression of SLC43A2 mRNA (PMID 28628672)
- [INS protein co-treated with Dexamethasone co-treated with 1-Methyl-3-isobutylxanthine co-treated with Indomethacin co-treated with bisphenol F] results in increased expression of SLC46A3 mRNA (PMID 28628672)
- [INS protein co-treated with Dexamethasone co-treated with 1-Methyl-3-isobutylxanthine co-treated with Indomethacin co-treated with bisphenol F] results in increased expression of SLC68A1 mRNA (PMID 28628672)
- [INS protein co-treated with Dexamethasone co-treated with 1-Methyl-3-isobutylxanthine co-treated with Indomethacin co-treated with bisphenol F] results in increased expression of SLC7A8 mRNA (PMID 28628672)
- [INS protein co-treated with Dexamethasone co-treated with 1-Methyl-3-isobutylxanthine co-treated with Indomethacin co-treated with bisphenol F] results in increased expression of SMAD1 mRNA (PMID 28628672)
- [INS protein co-treated with Dexamethasone co-treated with 1-Methyl-3-isobutylxanthine co-treated with Indomethacin co-treated with bisphenol F] results in increased expression of SMARCA2 mRNA (PMID 28628672)
- [INS protein co-treated with Dexamethasone co-treated with 1-Methyl-3-isobutylxanthine co-treated with Indomethacin co-treated with bisphenol F] results in increased expression of SMARCD1 mRNA (PMID 28628672)
- [INS protein co-treated with Dexamethasone co-treated with 1-Methyl-3-isobutylxanthine co-treated with Indomethacin co-treated with bisphenol F] results in increased expression of SMCR8 mRNA (PMID 28628672)
- [INS protein co-treated with Dexamethasone co-treated with 1-Methyl-3-isobutylxanthine co-treated with Indomethacin co-treated with bisphenol F] results in increased expression of SMG5 mRNA (PMID 28628672)
- [INS protein co-treated with Dexamethasone co-treated with 1-Methyl-3-isobutylxanthine co-treated with Indomethacin co-treated with bisphenol F] results in increased expression of SMOC2 mRNA (PMID 28628672)
- [INS protein co-treated with Dexamethasone co-treated with 1-Methyl-3-isobutylxanthine co-treated with Indomethacin co-treated with bisphenol F] results in increased expression of SMPD1 mRNA (PMID 28628672)
- [INS protein co-treated with Dexamethasone co-treated with 1-Methyl-3-isobutylxanthine co-treated with Indomethacin co-treated with bisphenol F] results in increased expression of SNAI2 mRNA (PMID 28628672)
- [INS protein co-treated with Dexamethasone co-treated with 1-Methyl-3-isobutylxanthine co-treated with Indomethacin co-treated with bisphenol F] results in increased expression of SNRNP40 mRNA (PMID 28628672)
- [INS protein co-treated with Dexamethasone co-treated with 1-Methyl-3-isobutylxanthine co-treated with Indomethacin co-treated with bisphenol F] results in increased expression of SNRPB2 mRNA (PMID 28628672)
- [INS protein co-treated with Dexamethasone co-treated with 1-Methyl-3-isobutylxanthine co-treated with Indomethacin co-treated with bisphenol F] results in increased expression of SNRPD1 mRNA (PMID 28628672)
- [INS protein co-treated with Dexamethasone co-treated with 1-Methyl-3-isobutylxanthine co-treated with Indomethacin co-treated with bisphenol F] results in increased expression of SNRPE mRNA (PMID 28628672)
- [INS protein co-treated with Dexamethasone co-treated with 1-Methyl-3-isobutylxanthine co-treated with Indomethacin co-treated with bisphenol F] results in increased expression of SNRPF mRNA (PMID 28628672)
- [INS protein co-treated with Dexamethasone co-treated with 1-Methyl-3-isobutylxanthine co-treated with Indomethacin co-treated with bisphenol F] results in increased expression of SNRPN mRNA (PMID 28628672)
- [INS protein co-treated with Dexamethasone co-treated with 1-Methyl-3-isobutylxanthine co-treated with Indomethacin co-treated with bisphenol F] results in increased expression of SNX12 mRNA (PMID 28628672)
- [INS protein co-treated with Dexamethasone co-treated with 1-Methyl-3-isobutylxanthine co-treated with Indomethacin co-treated with bisphenol F] results in increased expression of SNX15 mRNA (PMID 28628672)
- [INS protein co-treated with Dexamethasone co-treated with 1-Methyl-3-isobutylxanthine co-treated with Indomethacin co-treated with bisphenol F] results in increased expression of SNX27 mRNA (PMID 28628672)
- [INS protein co-treated with Dexamethasone co-treated with 1-Methyl-3-isobutylxanthine co-treated with Indomethacin co-treated with bisphenol F] results in increased expression of SOX13 mRNA (PMID 28628672)
- [INS protein co-treated with Dexamethasone co-treated with 1-Methyl-3-isobutylxanthine co-treated with Indomethacin co-treated with bisphenol F] results in increased expression of SOX3 mRNA (PMID 28628672)
- [INS protein co-treated with Dexamethasone co-treated with 1-Methyl-3-isobutylxanthine co-treated with Indomethacin co-treated with bisphenol F] results in increased expression of SP100 mRNA (PMID 28628672)
- [INS protein co-treated with Dexamethasone co-treated with 1-Methyl-3-isobutylxanthine co-treated with Indomethacin co-treated with bisphenol F] results in increased expression of SPATA18 mRNA (PMID 28628672)
- [INS protein co-treated with Dexamethasone co-treated with 1-Methyl-3-isobutylxanthine co-treated with Indomethacin co-treated with bisphenol F] results in increased expression of SPATA2 mRNA (PMID 28628672)
- [INS protein co-treated with Dexamethasone co-treated with 1-Methyl-3-isobutylxanthine co-treated with Indomethacin co-treated with bisphenol F] results in increased expression of SPMIP6 mRNA (PMID 28628672)
- [INS protein co-treated with Dexamethasone co-treated with 1-Methyl-3-isobutylxanthine co-treated with Indomethacin co-treated with bisphenol F] results in increased expression of SPRY1 mRNA (PMID 28628672)
- [INS protein co-treated with Dexamethasone co-treated with 1-Methyl-3-isobutylxanthine co-treated with Indomethacin co-treated with bisphenol F] results in increased expression of SPTAN1 mRNA (PMID 28628672)
- [INS protein co-treated with Dexamethasone co-treated with 1-Methyl-3-isobutylxanthine co-treated with Indomethacin co-treated with bisphenol F] results in increased expression of SPTY2D1 mRNA (PMID 28628672)
- [INS protein co-treated with Dexamethasone co-treated with 1-Methyl-3-isobutylxanthine co-treated with Indomethacin co-treated with bisphenol F] results in increased expression of SRP72 mRNA (PMID 28628672)
- [INS protein co-treated with Dexamethasone co-treated with 1-Methyl-3-isobutylxanthine co-treated with Indomethacin co-treated with bisphenol F] results in increased expression of SRPRA mRNA (PMID 28628672)
- [INS protein co-treated with Dexamethasone co-treated with 1-Methyl-3-isobutylxanthine co-treated with Indomethacin co-treated with bisphenol F] results in increased expression of SRRM3 mRNA (PMID 28628672)
- [INS protein co-treated with Dexamethasone co-treated with 1-Methyl-3-isobutylxanthine co-treated with Indomethacin co-treated with bisphenol F] results in increased expression of SS18L2 mRNA (PMID 28628672)
- [INS protein co-treated with Dexamethasone co-treated with 1-Methyl-3-isobutylxanthine co-treated with Indomethacin co-treated with bisphenol F] results in increased expression of SSB mRNA (PMID 28628672)
- [INS protein co-treated with Dexamethasone co-treated with 1-Methyl-3-isobutylxanthine co-treated with Indomethacin co-treated with bisphenol F] results in increased expression of SSH3 mRNA (PMID 28628672)
- [INS protein co-treated with Dexamethasone co-treated with 1-Methyl-3-isobutylxanthine co-treated with Indomethacin co-treated with bisphenol F] results in increased expression of SSPN mRNA (PMID 28628672)
- [INS protein co-treated with Dexamethasone co-treated with 1-Methyl-3-isobutylxanthine co-treated with Indomethacin co-treated with bisphenol F] results in increased expression of SSU72 mRNA (PMID 28628672)
- [INS protein co-treated with Dexamethasone co-treated with 1-Methyl-3-isobutylxanthine co-treated with Indomethacin co-treated with bisphenol F] results in increased expression of ST6GALNAC6 mRNA (PMID 28628672)
- [INS protein co-treated with Dexamethasone co-treated with 1-Methyl-3-isobutylxanthine co-treated with Indomethacin co-treated with bisphenol F] results in increased expression of STARD7 mRNA (PMID 28628672)
- [INS protein co-treated with Dexamethasone co-treated with 1-Methyl-3-isobutylxanthine co-treated with Indomethacin co-treated with bisphenol F] results in increased expression of STAT3 mRNA (PMID 28628672)
- [INS protein co-treated with Dexamethasone co-treated with 1-Methyl-3-isobutylxanthine co-treated with Indomethacin co-treated with bisphenol F] results in increased expression of STAU1 mRNA (PMID 28628672)
- [INS protein co-treated with Dexamethasone co-treated with 1-Methyl-3-isobutylxanthine co-treated with Indomethacin co-treated with bisphenol F] results in increased expression of STEEP1 mRNA (PMID 28628672)
- [INS protein co-treated with Dexamethasone co-treated with 1-Methyl-3-isobutylxanthine co-treated with Indomethacin co-treated with bisphenol F] results in increased expression of STIM1 mRNA (PMID 28628672)
- [INS protein co-treated with Dexamethasone co-treated with 1-Methyl-3-isobutylxanthine co-treated with Indomethacin co-treated with bisphenol F] results in increased expression of STK17B mRNA (PMID 28628672)
- [INS protein co-treated with Dexamethasone co-treated with 1-Methyl-3-isobutylxanthine co-treated with Indomethacin co-treated with bisphenol F] results in increased expression of STN1 mRNA (PMID 28628672)
- [INS protein co-treated with Dexamethasone co-treated with 1-Methyl-3-isobutylxanthine co-treated with Indomethacin co-treated with bisphenol F] results in increased expression of STOML1 mRNA (PMID 28628672)
- [INS protein co-treated with Dexamethasone co-treated with 1-Methyl-3-isobutylxanthine co-treated with Indomethacin co-treated with bisphenol F] results in increased expression of STT3A mRNA (PMID 28628672)
- [INS protein co-treated with Dexamethasone co-treated with 1-Methyl-3-isobutylxanthine co-treated with Indomethacin co-treated with bisphenol F] results in increased expression of STYX mRNA (PMID 28628672)
- [INS protein co-treated with Dexamethasone co-treated with 1-Methyl-3-isobutylxanthine co-treated with Indomethacin co-treated with bisphenol F] results in increased expression of SULF2 mRNA (PMID 28628672)
- [INS protein co-treated with Dexamethasone co-treated with 1-Methyl-3-isobutylxanthine co-treated with Indomethacin co-treated with bisphenol F] results in increased expression of SUMF1 mRNA (PMID 28628672)
- [INS protein co-treated with Dexamethasone co-treated with 1-Methyl-3-isobutylxanthine co-treated with Indomethacin co-treated with bisphenol F] results in increased expression of SUMO2 mRNA (PMID 28628672)
- [INS protein co-treated with Dexamethasone co-treated with 1-Methyl-3-isobutylxanthine co-treated with Indomethacin co-treated with bisphenol F] results in increased expression of SURF4 mRNA (PMID 28628672)
- [INS protein co-treated with Dexamethasone co-treated with 1-Methyl-3-isobutylxanthine co-treated with Indomethacin co-treated with bisphenol F] results in increased expression of SUZ12 mRNA (PMID 28628672)
- [INS protein co-treated with Dexamethasone co-treated with 1-Methyl-3-isobutylxanthine co-treated with Indomethacin co-treated with bisphenol F] results in increased expression of SVBP mRNA (PMID 28628672)
- [INS protein co-treated with Dexamethasone co-treated with 1-Methyl-3-isobutylxanthine co-treated with Indomethacin co-treated with bisphenol F] results in increased expression of SYCP1 mRNA (PMID 28628672)
- [INS protein co-treated with Dexamethasone co-treated with 1-Methyl-3-isobutylxanthine co-treated with Indomethacin co-treated with bisphenol F] results in increased expression of SZRD1 mRNA (PMID 28628672)
- [INS protein co-treated with Dexamethasone co-treated with 1-Methyl-3-isobutylxanthine co-treated with Indomethacin co-treated with bisphenol F] results in increased expression of TACO1 mRNA (PMID 28628672)
- [INS protein co-treated with Dexamethasone co-treated with 1-Methyl-3-isobutylxanthine co-treated with Indomethacin co-treated with bisphenol F] results in increased expression of TAF12 mRNA (PMID 28628672)
- [INS protein co-treated with Dexamethasone co-treated with 1-Methyl-3-isobutylxanthine co-treated with Indomethacin co-treated with bisphenol F] results in increased expression of TAF13 mRNA (PMID 28628672)
- [INS protein co-treated with Dexamethasone co-treated with 1-Methyl-3-isobutylxanthine co-treated with Indomethacin co-treated with bisphenol F] results in increased expression of TAFA2 mRNA (PMID 28628672)
- [INS protein co-treated with Dexamethasone co-treated with 1-Methyl-3-isobutylxanthine co-treated with Indomethacin co-treated with bisphenol F] results in increased expression of TAOK2 mRNA (PMID 28628672)
- [INS protein co-treated with Dexamethasone co-treated with 1-Methyl-3-isobutylxanthine co-treated with Indomethacin co-treated with bisphenol F] results in increased expression of TATDN2 mRNA (PMID 28628672)
- [INS protein co-treated with Dexamethasone co-treated with 1-Methyl-3-isobutylxanthine co-treated with Indomethacin co-treated with bisphenol F] results in increased expression of TBC1D13 mRNA (PMID 28628672)
- [INS protein co-treated with Dexamethasone co-treated with 1-Methyl-3-isobutylxanthine co-treated with Indomethacin co-treated with bisphenol F] results in increased expression of TBC1D17 mRNA (PMID 28628672)
- [INS protein co-treated with Dexamethasone co-treated with 1-Methyl-3-isobutylxanthine co-treated with Indomethacin co-treated with bisphenol F] results in increased expression of TBC1D22B mRNA (PMID 28628672)
- [INS protein co-treated with Dexamethasone co-treated with 1-Methyl-3-isobutylxanthine co-treated with Indomethacin co-treated with bisphenol F] results in increased expression of TBC1D9 mRNA (PMID 28628672)
- [INS protein co-treated with Dexamethasone co-treated with 1-Methyl-3-isobutylxanthine co-treated with Indomethacin co-treated with bisphenol F] results in increased expression of TBCEL mRNA (PMID 28628672)
- [INS protein co-treated with Dexamethasone co-treated with 1-Methyl-3-isobutylxanthine co-treated with Indomethacin co-treated with bisphenol F] results in increased expression of TBX19 mRNA (PMID 28628672)
- [INS protein co-treated with Dexamethasone co-treated with 1-Methyl-3-isobutylxanthine co-treated with Indomethacin co-treated with bisphenol F] results in increased expression of TCEAL8 mRNA (PMID 28628672)
- [INS protein co-treated with Dexamethasone co-treated with 1-Methyl-3-isobutylxanthine co-treated with Indomethacin co-treated with bisphenol F] results in increased expression of TCP11L2 mRNA (PMID 28628672)
- [INS protein co-treated with Dexamethasone co-treated with 1-Methyl-3-isobutylxanthine co-treated with Indomethacin co-treated with bisphenol F] results in increased expression of TERF1 mRNA (PMID 28628672)
- [INS protein co-treated with Dexamethasone co-treated with 1-Methyl-3-isobutylxanthine co-treated with Indomethacin co-treated with bisphenol F] results in increased expression of TFE3 mRNA (PMID 28628672)
- [INS protein co-treated with Dexamethasone co-treated with 1-Methyl-3-isobutylxanthine co-treated with Indomethacin co-treated with bisphenol F] results in increased expression of TGFB3 mRNA (PMID 28628672)
- [INS protein co-treated with Dexamethasone co-treated with 1-Methyl-3-isobutylxanthine co-treated with Indomethacin co-treated with bisphenol F] results in increased expression of THAP1 mRNA (PMID 28628672)
- [INS protein co-treated with Dexamethasone co-treated with 1-Methyl-3-isobutylxanthine co-treated with Indomethacin co-treated with bisphenol F] results in increased expression of THAP7-AS1 mRNA (PMID 28628672)
- [INS protein co-treated with Dexamethasone co-treated with 1-Methyl-3-isobutylxanthine co-treated with Indomethacin co-treated with bisphenol F] results in increased expression of THOC2 mRNA (PMID 28628672)
- [INS protein co-treated with Dexamethasone co-treated with 1-Methyl-3-isobutylxanthine co-treated with Indomethacin co-treated with bisphenol F] results in increased expression of THRA mRNA (PMID 28628672)
- [INS protein co-treated with Dexamethasone co-treated with 1-Methyl-3-isobutylxanthine co-treated with Indomethacin co-treated with bisphenol F] results in increased expression of TICAM2 mRNA (PMID 28628672)
- [INS protein co-treated with Dexamethasone co-treated with 1-Methyl-3-isobutylxanthine co-treated with Indomethacin co-treated with bisphenol F] results in increased expression of TIGD6 mRNA (PMID 28628672)
- [INS protein co-treated with Dexamethasone co-treated with 1-Methyl-3-isobutylxanthine co-treated with Indomethacin co-treated with bisphenol F] results in increased expression of TIMM22 mRNA (PMID 28628672)
- [INS protein co-treated with Dexamethasone co-treated with 1-Methyl-3-isobutylxanthine co-treated with Indomethacin co-treated with bisphenol F] results in increased expression of TIMM9 mRNA (PMID 28628672)
- [INS protein co-treated with Dexamethasone co-treated with 1-Methyl-3-isobutylxanthine co-treated with Indomethacin co-treated with bisphenol F] results in increased expression of TLE1 mRNA (PMID 28628672)
- [INS protein co-treated with Dexamethasone co-treated with 1-Methyl-3-isobutylxanthine co-treated with Indomethacin co-treated with bisphenol F] results in increased expression of TLNRD1 mRNA (PMID 28628672)
- [INS protein co-treated with Dexamethasone co-treated with 1-Methyl-3-isobutylxanthine co-treated with Indomethacin co-treated with bisphenol F] results in increased expression of TLR3 mRNA (PMID 28628672)
- [INS protein co-treated with Dexamethasone co-treated with 1-Methyl-3-isobutylxanthine co-treated with Indomethacin co-treated with bisphenol F] results in increased expression of TLR4 mRNA (PMID 28628672)
- [INS protein co-treated with Dexamethasone co-treated with 1-Methyl-3-isobutylxanthine co-treated with Indomethacin co-treated with bisphenol F] results in increased expression of TM9SF3 mRNA (PMID 28628672)
- [INS protein co-treated with Dexamethasone co-treated with 1-Methyl-3-isobutylxanthine co-treated with Indomethacin co-treated with bisphenol F] results in increased expression of TM9SF4 mRNA (PMID 28628672)
- [INS protein co-treated with Dexamethasone co-treated with 1-Methyl-3-isobutylxanthine co-treated with Indomethacin co-treated with bisphenol F] results in increased expression of TMED10 mRNA (PMID 28628672)
- [INS protein co-treated with Dexamethasone co-treated with 1-Methyl-3-isobutylxanthine co-treated with Indomethacin co-treated with bisphenol F] results in increased expression of TMEM106C mRNA (PMID 28628672)
- [INS protein co-treated with Dexamethasone co-treated with 1-Methyl-3-isobutylxanthine co-treated with Indomethacin co-treated with bisphenol F] results in increased expression of TMEM109 mRNA (PMID 28628672)
- [INS protein co-treated with Dexamethasone co-treated with 1-Methyl-3-isobutylxanthine co-treated with Indomethacin co-treated with bisphenol F] results in increased expression of TMEM115 mRNA (PMID 28628672)
- [INS protein co-treated with Dexamethasone co-treated with 1-Methyl-3-isobutylxanthine co-treated with Indomethacin co-treated with bisphenol F] results in increased expression of TMEM170A mRNA (PMID 28628672)
